Organism: Cupriavidus taiwanensis (strain DSM 17343 / BCRC 17206 / CCUG 44338 / CIP 107171 / LMG 19424 / R1) (Ralstonia taiwanensis (strain LMG 19424))

Sub-pathway: lipid IV(A) from (3R)-3-hydroxytetradecanoyl-[acyl-carrier-protein] and UDP-N-acetyl-alpha-D-glucosamine
Step 1 of 6: Acyl-[acyl-carrier-protein]--UDP-N-acetylglucosamine O-acyltransferase, gene lpxA (RALTA_A1679), UniProt B3R2A5, EC 2.3.1.129
  a (3R)-hydroxyacyl-[ACP] + UDP-N-acetyl-alpha-D-glucosamine = a UDP-3-O-[(3R)-3-hydroxyacyl]-N-acetyl-alpha-D-glucosamine + holo-[ACP] [RHEA:67812]
  Location: Cytoplasm
  Evidence for the pathway: by sequence model
Step 2 of 6: UDP-3-O-acyl-N-acetylglucosamine deacetylase, gene lpxC (RALTA_A2722), UniProt B3R6V2, EC 3.5.1.108
  a UDP-3-O-[(3R)-3-hydroxyacyl]-N-acetyl-alpha-D-glucosamine + H2O = a UDP-3-O-[(3R)-3-hydroxyacyl]-alpha-D-glucosamine + acetate [RHEA:67816]
  Cofactors: Zn(2+)
  Function: Catalyzes the hydrolysis of UDP-3-O-myristoyl-N-acetylglucosamine to form UDP-3-O-myristoylglucosamine and acetate, the committed step in lipid A biosynthesis.
  Evidence for the pathway: by sequence model

Pathway: lipid IV(A) biosynthesis (glycolipid biosynthesis) in Cupriavidus taiwanensis (strain DSM 17343 / BCRC 17206 / CCUG 44338 / CIP 107171 / LMG 19424 / R1) (Ralstonia taiwanensis (strain LMG 19424)).
